Glycosyltransferase 22
Organism: Homo sapiens
Source: UniProt family, family

Members (4):
1. ALG12, ALG9, PIGB, PIGZ